iRhto1108C (BioModels MODEL2408140001): Streptomycin biosynthesis
Organism: an unnamed organism
3 reactions and 4 genes.
The model assigns no subsystems; reactions are grouped by the KEGG pathway of their KEGG reaction, so a group may be only a fragment of its pathway.

1. hexokinase (D-glucose:ATP) (HEX1_c), EC 2.7.1.1, 2.7.1.2
   ATP + D-glucose => ADP + D-glucose 6-phosphate + H+  (cytoplasm)
   Genes: HXK2 or HXK3_rt

2. phosphoglucomutase (PGMT_c), EC 5.4.2.2
   D-glucose 6-phosphate <=> D-glucose 1-phosphate  (cytoplasm)
   Genes: PGM2,PGM1

3. dTDP-4-dehydrorhamnose reductase (TDPDRR_c), EC 1.1.1.133
   dTDP-4-dehydro-6-deoxy-L-mannose + H+ + NADPH => dTDP-L-rhamnose + NADP(+)  (cytoplasm)
   Genes: rt3425

Genes: HXK2, HXK3_rt, rt3425, PGM2,PGM1